Reaction: Enzyme-inhibitor complex = 8-(Trifluoromethyl)-9H-purin-6-amine + 3CLpro
Not balanced or not checked.
Compounds:
- Enzyme-inhibitor complex (MNXM1099741; sabiorkM:30233)
- 8-(Trifluoromethyl)-9H-purin-6-amine (MNXM1114984; chebi:149897), C6H4F3N5, charge 0, SMILES NC1=C2N=C(C(F)(F)F)NC2=NC=N1
- 3CLpro (MNXM1137383; sabiorkM:31842)

The same reaction in each source database:
- SABIO-RK: 3CLpro + 8-Trifluoromethyladenine = Enzyme-inhibitor complex

Names: SARS coronavirus main proteinase
EC numbers: 3.4.22.69 (SARS coronavirus main proteinase)
Source identifiers: SABIO-RK 15677
MetaNetX MNXR195075
